MNXR205645: reaction in the MetaNetX namespace

Reaction: 7,12-dimethyltetraphene [side 1] = 7,12-dimethyltetraphene [side 2]
Mass and charge balanced. Transport between compartments.

The same reaction in each source database:
- VMH HMR_7119: 7,12-Dimethylbenz[a]anthracene [extracellular] => 7,12-Dimethylbenz[a]anthracene [cytosol]
